# NagQ regulon

Organism: Burkholderia cepacia AMMD
Source: RegPrecise 3
Regulator type: Transcription factor
Regulation mode: repressor
Size: 5 genes in 1 operons
Method: comparative genomics reconstruction; positions are relative to the first gene's start codon

Regulated operons:
- nagQ-nagA-nagB2-ptsI-nagE. Site: TGGTATTATGGTGGTTAT at -71 (score 4.9). Genes: nagQ (Bamb_2885): Ttranscriptional regulator of N-Acetylglucosamine utilization, GntR family; nagA (Bamb_2884): N-acetylglucosamine-6-phosphate deacetylase (EC 3.5.1.25); nagB2 (Bamb_2883): Glucosamine-6-phosphate deaminase [isomerizing], alternative (EC 3.5.99.6); ptsI (Bamb_2882): PTS system, glucose-specific IIA component (EC 2.7.1.69) / Phosphocarrier protein of PTS system / Phosphoenolpyruvate-protein phosphotransferase of PTS system (EC 2.7.3.9); nagE (Bamb_2881): PTS system, N-acetylglucosamine-specific IIA component (EC 2.7.1.69) / PTS system, N-acetylglucosamine-specific IIB component (EC 2.7.1.69) / PTS system, N-acetylglucosamine-specific IIC component (EC 2.7.1.69).

Biological process: N-acetylglucosamine utilization
Effector: N-acetylglucosamine
Regulator family: GntR/Others
Regulator locus tag: Bamb_2885
Regulog: NagQ - Burkholderia
